Organism: Laribacter hongkongensis (strain HLHK9)

Sub-pathway: S-adenosyl-L-methionine from L-methionine
Step 1 of 1: S-adenosylmethionine synthase, gene metK (LHK_00579), UniProt C1DCT7, EC 2.5.1.6
  L-methionine + ATP + H2O = S-adenosyl-L-methionine + phosphate + diphosphate [RHEA:21080]
  Cofactors: Mg(2+), K(+)
  Location: Cytoplasm
  Evidence for the pathway: by sequence model

Pathway: S-adenosyl-L-methionine biosynthesis (amino-acid biosynthesis) in Laribacter hongkongensis (strain HLHK9).
